Curated chemical-gene interactions, Comparative Toxicogenomics Database
Organism: Rattus norvegicus

Interactions in context:
- the compound inhibits the reaction [Nicotine results in increased activity of ADA protein] (PMID 31857090)
- the compound inhibits the reaction [Cisplatin results in increased cleavage of CASP3 protein] (PMID 36372261)
- the compound inhibits the reaction [Cisplatin results in decreased expression of CAT protein] (PMID 36372261)
- the compound inhibits the reaction [Nicotine results in increased activity of GGT1 protein] (PMID 31857090)
- the compound inhibits the reaction [Nicotine results in increased expression of INS1 protein] (PMID 31857090)
- the compound inhibits the reaction [Cisplatin results in decreased expression of SOD2 protein] (PMID 36372261)
- the compound inhibits the reaction [Nicotine results in increased activity of XDH protein] (PMID 31857090)

Effects on cell and tissue processes:
- the compound inhibits the reaction [Nicotine results in decreased adipose tissue development], in Viscera (PMID 31857090)
- the compound inhibits the reaction [Nicotine results in increased alkaline phosphatase activity], in Plasma (PMID 31857090)
- the compound inhibits the reaction [Nicotine results in increased alkaline phosphatase activity], in Liver (PMID 31857090)
- the compound results in decreased alkaline phosphatase activity, in Liver (PMID 31857090)
- the compound inhibits the reaction [Cisplatin affects cellular senescence], in Kidney, Cell Line (PMID 36372261)
- the compound inhibits the reaction [Nicotine results in increased cholesterol biosynthetic process], in Plasma (PMID 31857090)
- the compound results in increased cholesterol biosynthetic process, in Liver (PMID 31857090)
- [the compound co-treated with Nicotine] results in decreased drinking behavior (PMID 31857090)
- the compound inhibits the reaction [Nicotine results in decreased eating behavior] (PMID 31857090)
- the compound results in increased eating behavior (PMID 31857090)
- Nicotine inhibits the reaction [the compound results in decreased glycogen biosynthetic process], in Liver (PMID 31857090)
- the compound inhibits the reaction [Nicotine results in decreased glycogen biosynthetic process], in Liver (PMID 31857090)
- the compound results in decreased glycogen biosynthetic process, in Liver (PMID 31857090)
- the compound inhibits the reaction [Nicotine results in increased lactate biosynthetic process], in Plasma (PMID 31857090)
- the compound inhibits the reaction [Nicotine results in increased lactate dehydrogenase activity], in Plasma (PMID 31857090)
- the compound inhibits the reaction [Nicotine results in increased lactate dehydrogenase activity], in Liver (PMID 31857090)
- the compound results in decreased lactate dehydrogenase activity, in Liver (PMID 31857090)
- the compound inhibits the reaction [Nicotine results in increased L-aspartate:2-oxoglutarate aminotransferase activity], in Plasma (PMID 31857090)
- the compound inhibits the reaction [Nicotine results in increased L-aspartate:2-oxoglutarate aminotransferase activity], in Liver (PMID 31857090)
- the compound inhibits the reaction [[Nicotine results in increased lipid catabolic process] which results in increased abundance of Malondialdehyde], in Plasma (PMID 31857090)
- the compound inhibits the reaction [[Nicotine results in increased lipid catabolic process] which results in increased abundance of Malondialdehyde], in Liver (PMID 31857090)
- the compound results in decreased lipid catabolic process, in Plasma (PMID 31857090)
- [the compound results in decreased lipid catabolic process] which results in decreased abundance of Malondialdehyde, in Plasma (PMID 31857090)
- the compound inhibits the reaction [Nicotine results in increased lipid droplet formation], in Liver (PMID 31857090)
- the compound results in increased negative regulation of cell population proliferation, in Lymphocytes, Cells, Cultured (PMID 30019796)
- the compound inhibits the reaction [Nicotine results in decreased nitric oxide biosynthetic process], in Plasma (PMID 31857090)
- the compound results in increased nitric oxide biosynthetic process, in Plasma (PMID 31857090)
- the compound inhibits the reaction [Cisplatin results in increased reactive oxygen species biosynthetic process], in Kidney, Cell Line (PMID 36372261)
- the compound inhibits the reaction [Cisplatin affects regulation of G2/M transition of mitotic cell cycle], in Kidney, Cell Line (PMID 36372261)
- Nicotine inhibits the reaction [the compound results in decreased starch synthase activity] (PMID 31857090)
- the compound inhibits the reaction [Nicotine results in decreased starch synthase activity] (PMID 31857090)
- the compound results in decreased starch synthase activity (PMID 31857090)
- the compound inhibits the reaction [Nicotine results in increased triglyceride biosynthetic process], in Plasma (PMID 31857090)
- the compound inhibits the reaction [Nicotine results in increased triglyceride biosynthetic process], in Liver (PMID 31857090)
- the compound inhibits the reaction [Nicotine results in increased urate biosynthetic process], in Plasma (PMID 31857090)
- the compound inhibits the reaction [Nicotine results in increased urate biosynthetic process], in Liver (PMID 31857090)

Compound: Sodium Acetate (MeSH D019346)
